Text mining of the figure suggests these Homo sapiens genes: TRADD, TRAF2, FADD
Text mining of the figure suggests these Mus musculus genes: Tradd, Traf2, Fadd

Caption: Working model of PRL-3 involvement in TNF-R1 pleiotropy. (a) PRL-3 is transcriptionally regulated by NF-ĸB in TNBC cells. (b) PRL-3 knockdown results in upregulation of TNFα RNA and protein leading to activation of the NF-ĸB pathway (pathway 1), coinciding with the period of cellular senescence. TNF-R1 is sensitized and activates an extrinsic apoptosis program (pathway 2) after prolonged TNFα upregulation following PRL-3 knockdown. (c) PRL-3 knockdown and blockade of the NF-ĸB pathway sustains cell survival through c-Jun/AP-1 activity.
Paper: Loss of the oncogenic phosphatase PRL-3 promotes a TNF-R1 feedback loop that mediates triple-negative breast cancer growth. H H Gari, et al. Oncogenesis. 2016 Aug;5(8):e255. PMC5007826, F6
Pathway figure: Working model of PRL-3 involvement in TNF-R1 pleiotropy
